SLC17A8: pathway-derived functional interactions
Reactome functional interaction network. Organism: Homo sapiens.

- SLC17A8 is functionally linked, without direction, to [same complex, shared input] SNAP25, STX1A.
- SLC17A8 is functionally linked, without direction, to [same complex] BSN, CTBP2, DNAJC5, OTOF, PCLO, RAB3A, SYN1, SYP, VAMP2.